Organism: Mus musculus

Receptors in cell-cell communication lists:
- Selplg (P-selectin glycoprotein ligand 1): listed by Baccin 2020, NicheNet v1; most lists have ligand and receptor the other way round; membrane ligand; curators' verdict: correct
- A0A0G2JF74: listed by OmniPath ligrecextra; PMID 10713099, 17064811, 9129046, 19118202, 26627825, 11081633, 17145710, 9128259
- Cd24a: listed by Baccin 2020; most lists have ligand and receptor the other way round; membrane ligand; curators' verdict: incorrect
- Cd34 (Hematopoietic progenitor cell antigen CD34): listed by Baccin 2020; most lists have ligand and receptor the other way round; membrane ligand; curators' verdict: correct; PMID 12189250
- Gp1ba (Platelet glycoprotein Ib alpha chain): listed by NicheNet v1; predicted
- Icam1 (Intercellular adhesion molecule 1): listed by ConnectomeDB2025; inferred from the human pair; PMID 14507735

Ligand: Selp
Protein name: P-selectin